MNXR186498: reaction in the MetaNetX namespace

Reaction: di-trans,octa-cis-undecaprenyl diphosphate + a mature peptidoglycan with (L-alanyl-gamma-D-glutamyl-meso-2,6-diaminopimeloyl-D-alanyl-D-alanine) pentapeptide = CPD-17927
Not balanced or not checked.

The same reaction in each source database:
- ModelSEED rxn45778: CPD-17927 = Bactoprenyl diphosphate + GlcNAc-1,6-anhydro-MurNAc-(L-alanyl-gamma-D-glutamyl-meso-2,6-diaminopimeloyl-D-alanyl-D-alanine) pentapeptide
